iIS312: *Glutathione Metabolism
Organism: Trypanosoma cruzi Dm28c
4 reactions and 3 genes.

reaction | equation | compartment | EC | gene rule | PMID
GTHPi: Glutathione peridoxase | 2 Reduced glutathione + Hydrogen peroxide <=> Oxidized glutathione + 2 H2O | cytosol | 1.11.1.9 | TCDM_13950 or TCDM_14122 | -
GTHPm: Glutathione peroxidase  mitochondria | 2 Reduced glutathione + Hydrogen peroxide <=> Oxidized glutathione + 2 H2O | mitochondria | 1.11.1.9 | TCDM_13950 or TCDM_14122 | -
GTHPx: Glutathione peridoxase | 2 Reduced glutathione + Hydrogen peroxide <=> Oxidized glutathione + 2 H2O | peroxisome/glyoxysome | - | TCDM_13950 or TCDM_14122 | -
OPAH: 5-Oxoproline amidohydrolase (ATP-hydrolysing) (ir) | 5-Oxoproline + ATP C10H12N5O13P3 + 2 H2O => ADP C10H12N5O10P2 + L-Glutamate + H+ + Phosphate | cytosol | 3.5.2.9 | TCDM_02419 | -

Genes: TCDM_13950, TCDM_14122, TCDM_02419